Basic overview of metabolic dysregulation pathways
Proteomic Analysis, Immune Dysregulation and Pathway Interconnections with Obesity. Carly B. Garrison, et al. J Proteome Res. ;16(1):274-287. PMC5234688, F4

Basic overview of metabolic dysregulation pathways. Arrows indicate a relationship between pathways with the direction of the arrow indicating the pathway that is upstream of the other. Pathways in red are significantly dysregulated (p<0.05) in all three of our proteomic studies.

Candidate Homo sapiens genes, from OCR of the figure and alias matching: CXCL8, CXCL3, CXCL2, CXCL10, FOXO4, CXCL9, CXCL1, FOXO3, FOXO1, PPBP, PF4, FOXO6, TGFB2, CXCL6, TGFB3, TGFB1, CXCL11, CXCL5, CXCL13, CXCL14, CXCL12
